Organism: Nitratidesulfovibrio vulgaris (strain ATCC 29579 / DSM 644 / CCUG 34227 / NCIMB 8303 / VKM B-1760 / Hildenborough) (Desulfovibrio vulgaris)

Sub-pathway: D-glyceraldehyde 3-phosphate from glycerone phosphate
Step 1 of 1: Triosephosphate isomerase, gene tpiA (DVU_1677), UniProt Q72BF9, EC 5.3.1.1
  D-glyceraldehyde 3-phosphate = dihydroxyacetone phosphate [RHEA:18585]
  Location: Cytoplasm
  Function: Involved in the gluconeogenesis. Catalyzes stereospecifically the conversion of dihydroxyacetone phosphate (DHAP) to D-glyceraldehyde-3-phosphate (G3P).
  Evidence for the pathway: by sequence model

Sub-pathway: pyruvate from D-glyceraldehyde 3-phosphate
Step 2 of 5: Phosphoglycerate kinase, gene pgk (DVU_2529), UniProt P62412, EC 2.7.2.3
  (2R)-3-phosphoglycerate + ATP = (2R)-3-phospho-glyceroyl phosphate + ADP [RHEA:14801]
  Location: Cytoplasm
  Evidence for the pathway: by sequence model
Step 3 of 5: 2,3-bisphosphoglycerate-dependent phosphoglycerate mutase, gene gpmA (DVU_2935), UniProt Q727C0, EC 5.4.2.11
  (2R)-2-phosphoglycerate = (2R)-3-phosphoglycerate [RHEA:15901]
  Evidence for the pathway: by sequence model
Step 3 of 5: 2,3-bisphosphoglycerate-independent phosphoglycerate mutase, gene gpmI (DVU_1619), UniProt Q72BL6, EC 5.4.2.12
  (2R)-2-phosphoglycerate = (2R)-3-phosphoglycerate [RHEA:15901]
  Cofactors: Mn(2+)
  Function: Catalyzes the interconversion of 2-phosphoglycerate and 3-phosphoglycerate.
  Evidence for the pathway: by sequence model
Step 4 of 5: Enolase, gene eno (DVU_0322), UniProt Q72F92, EC 4.2.1.11
  (2R)-2-phosphoglycerate = phosphoenolpyruvate + H2O [RHEA:10164]
  Cofactors: Mg(2+)
  Location: Cytoplasm. Secreted. Cell surface
  Function: Catalyzes the reversible conversion of 2-phosphoglycerate (2-PG) into phosphoenolpyruvate (PEP). It is essential for the degradation of carbohydrates via glycolysis.
  Evidence for the pathway: by sequence model

Pathway: glycolysis (carbohydrate degradation) in Nitratidesulfovibrio vulgaris (strain ATCC 29579 / DSM 644 / CCUG 34227 / NCIMB 8303 / VKM B-1760 / Hildenborough) (Desulfovibrio vulgaris).
